acetochlor
Danio rerio, Comparative Toxicogenomics Database, MeSH C043377

Acetochlor results in decreased expression of mRNA:
- dio1, ttr, ugt1ab (PMID 26397822)
- gata4, nkx2-5 (PMID 28472748)

Acetochlor results in increased expression of mRNA:
- slc5a5, thpo, thraa, tshba (PMID 26397822)
- nfe2l2a (PMID 39240656)

Acetochlor binds to protein:
- GPX4 (PMID 39240656)

Interactions in context:
- acetochlor inhibits the reaction [[6-fluorotestosterone co-treated with Norgestrel] binds to and results in increased activity of AR protein] (PMID 33049310)
- acetochlor binds to and results in decreased activity of ESR2A protein (PMID 33049310)
- acetochlor binds to and results in increased activity of ESR2B protein (PMID 33049310)
- acetochlor binds to and results in decreased activity of PPARG protein (PMID 33049310)

Effects on cell and tissue processes:
- [[acetochlor co-treated with Cholesterol, Dietary] affects lipid biosynthetic process] which results in increased abundance of Lipids, in Embryo, Nonmammalian, Torso, Head, Blood Vessels (PMID 39240656)
- acetochlor results in increased membrane lipid catabolic process, in Embryo, Nonmammalian (PMID 39240656)
- [acetochlor results in increased membrane lipid catabolic process] which results in increased abundance of 4-hydroxy-2-nonenal, in Embryo, Nonmammalian (PMID 39240656)
- acetochlor results in increased negative regulation of glutathione peroxidase activity, in Embryo, Nonmammalian (PMID 39240656)
- [acetochlor results in increased positive regulation of reactive oxygen species biosynthetic process] which results in increased abundance of Reactive Oxygen Species, in Embryo, Nonmammalian (PMID 39240656)
- acetochlor affects regulation of gene expression, in Embryo, Nonmammalian (PMID 39240656)
- [acetochlor affects regulation of lipid metabolic process] which results in increased abundance of Ceramides, in Embryo, Nonmammalian (PMID 39240656)
- [acetochlor affects regulation of lipid metabolic process] which results in increased abundance of Phosphatidylethanolamines analog, in Embryo, Nonmammalian (PMID 39240656)
